Organism: Homo sapiens
Source: DisGeNet, disease

Members (9):
1. ABCB1, ATP13A2, CNR2, GDNF, NOS2, PON1, RGS2, SHH, TFAM

Category: Atherosclerotic Parkinsonism